# Aprindine
KEGG drug group DG00199

Class:
* Cardiovascular agent
* DG01653  Antiarrhythmics
* DG01652  Class I antiarrhythmic agent
* DG01651  Class Ib antiarrhythmic agent
* Metabolizing enzyme substrate
* DG01644  CYP2D6 substrate

Members:
* D02969  Aprindine (USAN/INN)
* D01326  Aprindine hydrochloride (JP18/USAN)  <JP>

Comment:
* ATC code: C01BB04
